MNXR119463: reaction in the MetaNetX namespace

Reaction: D-serine (MNXM694) = 2-aminoprop-2-enoate (MNXM734499) + H2O (WATER)
Mass and charge balanced.

The same reaction in each source database:
- MetaCyc RXN-15581: D-serine => 2-aminoprop-2-enoate + H2O
- Rhea 43008: D-serine = 2-aminoprop-2-enoate + H2O
- ModelSEED rxn45458: D-Serine = H2O + Dehydroalanine
